Regulator: SYK (spleen associated tyrosine kinase)
Species: Homo sapiens
Database: CollecTRI2
Regulator class: candidate transcription cofactor
Content: signed links from curated resources and from text mining of abstracts (ExTRI2); counts in brackets are statements of an increase or a decrease

Activated targets (191):
- AICDA: ExTRI2 (2 up, 0 down); PMID 26725861, 25160932
- AKT1: ExTRI2 (25 up, 1 down); PMID 10359809, 23535559, 19092849, 30332888, 22025527, 18178826, 20959460, 10521450 and 20 more
- ANGPTL2: ExTRI2; PMID 25287946
- ANGPTL4: ExTRI2; PMID 36306144
- APP: ExTRI2 (2 up, 0 down); PMID 25331948, 28877763
- ATG7: ExTRI2; PMID 37257343
- AXL: ExTRI2; PMID 21730355
- BCAT2: ExTRI2; PMID 32029896
- BCL2: ExTRI2 (2 up, 0 down); PMID 25287946, 23684705, 23955076
- BCL2L1: ExTRI2 (3 up, 0 down); PMID 25092868, 30742098
- BCL6: ExTRI2; PMID 26725861
- BDNF: ExTRI2; PMID 28178976
- BECN1: ExTRI2; PMID 37257343
- BLNK: ExTRI2 (2 up, 0 down); PMID 18369315, 10023776, 21047529, 25140054, 21822214
- BTK: ExTRI2 (8 up, 0 down); PMID 37910189, 11226282, 16788103, 36888611, 27641927, 10852954, 28468967, 23266841
- BTLA: ExTRI2; PMID 33968071
- CASP1: ExTRI2 (5 up, 0 down); PMID 25605870, 29274344, 22496641, 28671985
- CASP3 (caspase 3): ExTRI2 (2 up, 0 down); PMID 16611990, 26251761
- CCL2: ExTRI2 (10 up, 2 down); PMID 23319318, 28202529, 28017324, 14699155, 23030595, 33488575, 27177528
- CCL20 (C-C motif chemokine ligand 20): ExTRI2 (3 up, 0 down); PMID 25202827
- CCL21: ExTRI2; PMID 23695883
- CCL3: ExTRI2 (6 up, 1 down); PMID 21364752, 30609049, 23030595, 18200499, 19175917, 19074730
- CCL4: ExTRI2 (3 up, 0 down); PMID 21364752, 23030595, 19074730
- CCL5: ExTRI2 (5 up, 0 down); PMID 11123334, 11418661, 22427642
- CCL8: ExTRI2; PMID 38200243
- CD40LG: ExTRI2; PMID 11412303
- CD69 (CD69 molecule): ExTRI2 (5 up, 0 down); PMID 23293025, 30217447, 21908428, 11970976
- CD74: ExTRI2; PMID 23695883
- CD83 (CD83 molecule): ExTRI2; PMID 37076877
- CD86: ExTRI2 (2 up, 0 down); PMID 19592097, 37076877
- CDC42: ExTRI2 (2 up, 0 down); PMID 23437269, 21388954
- CEBPB: ExTRI2; PMID 28786489
- CLEC1B: ExTRI2 (4 up, 0 down); PMID 37029319, 21728173, 21098033, 31249969, 31160588, 17339324, 19422460
- CLEC4C: ExTRI2; PMID 36678402
- CLEC4E: ExTRI2; PMID 36678402, 33732234
- CLEC5A: ExTRI2; PMID 36678402, 35252461, 31160588
- CLEC7A: ExTRI2; PMID 17339324
- CLEC9A: ExTRI2; PMID 38019655
- COMP: ExTRI2; PMID 17537677
- CRLF2: ExTRI2; PMID 20109752
- CRP: ExTRI2; PMID 23902948
- CSF1: ExTRI2 (6 up, 0 down); PMID 16289055, 26245897
- CSF3R: ExTRI2; PMID 8197119, 10643150
- CTTN: ExTRI2; PMID 28306714, 8636079, 10438543
- CXCL1: ExTRI2 (2 up, 0 down); PMID 34853322, 26036769
- CXCL10: ExTRI2; PMID 22427642
- CXCL3: ExTRI2 (2 up, 0 down); PMID 36678402, 36641133
- CXCL5: ExTRI2; PMID 34237033
- CXCL8: ExTRI2 (14 up, 0 down); PMID 22031919, 32093123, 17082600, 28608623, 33790807, 33524056, 18178826, 21062641 and 6 more
- CXCR3: ExTRI2 (2 up, 0 down); PMID 11591765
- CYBB: ExTRI2 (3 up, 0 down); PMID 19096031, 33042267, 29623489
- DDAH1: ExTRI2; PMID 24334707
- DEFB1: ExTRI2; PMID 36748551
- EDN1: ExTRI2 (3 up, 0 down); PMID 22321643
- EFNB3: ExTRI2; PMID 27122172
- EGFR (epidermal growth factor receptor): ExTRI2 (2 up, 1 down); PMID 15337524, 18255094, 26763439
- EGR2: ExTRI2; PMID 12225366
- EIF2AK3: ExTRI2; PMID 25382621
- ELK1: ExTRI2; PMID 20956537
- EPHB1: ExTRI2; PMID 20828828
- EPHB2: ExTRI2 (2 up, 0 down); PMID 28131718, 27122172
- EPOR: ExTRI2; PMID 9852052
- ETS2: ExTRI2; PMID 32203187
- EZH2 (enhancer of zeste 2 polycomb repressive complex 2 subunit): ExTRI2; PMID 31961063
- F2: ExTRI2; PMID 22669259
- FABP4: ExTRI2; PMID 28786489
- FASLG (Fas ligand): ExTRI2; PMID 14734724
- FGR: ExTRI2; PMID 9183008
- FLT3: ExTRI2; PMID 24525236
- FN1: ExTRI2; PMID 26948651
- GAB2: ExTRI2; PMID 21746961, 18394691
- GATA3: ExTRI2 (3 up, 0 down); PMID 22511761, 29673901, 19596610
- GP6 (glycoprotein VI platelet): ExTRI2 (2 up, 1 down); PMID 23704133, 36269841, 25451564
- GPLD1: ExTRI2 (3 up, 0 down); PMID 11380624
- GSDMD: ExTRI2; PMID 35007704
- HCLS1: ExTRI2; PMID 10066823, 9183008
- HIF1A: ExTRI2; PMID 36306144
- HK2: ExTRI2; PMID 32090646
- HLA-DQB2: ExTRI2; PMID 28877763
- HMOX1: ExTRI2; PMID 28869869
- HRAS: ExTRI2; PMID 8051109
- ICAM1: ExTRI2 (9 up, 1 down); PMID 15557085, 18362147, 37961551, 24398980, 33790807, 12097411
- IFNB1: ExTRI2 (4 up, 4 down); PMID 23770228, 26708990, 21282509, 22427642
- IFNG: ExTRI2; PMID 23604103
- IKBKB: ExTRI2; PMID 25378393
- IL10: ExTRI2 (17 up, 3 down); PMID 25412261, 26708990, 31175361, 33278951, 21908615, 37614946, 33677516, 27792904 and 10 more
- IL12B: ExTRI2 (5 up, 1 down); PMID 36678402, 37614946, 19358895, 17785780, 29860435, 12517949
- IL13: ExTRI2; PMID 16339999
- IL15RA (interleukin 15 receptor subunit alpha): ExTRI2; PMID 11714793
- IL17A: ExTRI2 (2 up, 1 down); PMID 29202301, 27851983, 24045154, 35876037
- IL1A (interleukin 1 alpha): ExTRI2 (5 up, 0 down); PMID 27356299, 10528214, 24806599
- IL1B: ExTRI2 (33 up, 2 down); PMID 26032420, 29202301, 30637441, 31449558, 24478101, 28017324, 10657625, 32169854 and 19 more
- IL1RN: ExTRI2; PMID 27247234
- IL2: ExTRI2 (4 up, 0 down); PMID 23293025, 10852954, 10458769, 36881655, 17458858, 10979964
- IL21: ExTRI2; PMID 24013589
- IL27: ExTRI2; PMID 36678402
- IL32: ExTRI2 (2 up, 0 down); PMID 19248119
- IL33: ExTRI2 (2 up, 0 down); PMID 29540860
- IL4: ExTRI2 (2 up, 0 down); PMID 25781488, 11412303
- IL6: ExTRI2 (19 up, 0 down); PMID 15557085, 26032420, 30593001, 23424645, 33790807, 22633994, 37614946, 29386201 and 11 more
- IRAK1 (interleukin 1 receptor associated kinase 1): ExTRI2 (5 up, 0 down); PMID 28680194
- ITGAL: ExTRI2; PMID 17237371
- ITGAM: ExTRI2 (2 up, 0 down); PMID 16389569
- ITGAX: ExTRI2; PMID 37520709
- ITGB2: ExTRI2; PMID 18550846
- KDR: ExTRI2; PMID 33201836
- LAT: ExTRI2 (9 up, 0 down); PMID 9891970, 16861349, 16938345, 30332888, 21498955, 20828828, 19124738, 32268657 and 8 more
- LCP2: ExTRI2 (5 up, 0 down); PMID 16861349, 10026222, 21498955, 19124738, 20828828, 11940607, 30707930, 9695951 and 6 more
- MAF: ExTRI2; PMID 34285131
- MALAT1: ExTRI2; PMID 28336564
- MAP1LC3A: ExTRI2 (2 up, 0 down); PMID 37257343, 29118762
- MAP3K8: ExTRI2 (2 up, 0 down); PMID 25378393, 16291755
- MAP4K1: ExTRI2; PMID 11514608
- MAPK1: ExTRI2 (14 up, 1 down); PMID 10458769, 27356299, 22659134, 25378393, 17458858, 16291755, 11594755, 29094492 and 7 more
- MAPK14 (mitogen-activated protein kinase 14): ExTRI2 (6 up, 0 down); PMID 26948651, 31780731, 25902337, 12215219, 21848694, 32926927, 32268657
- MAPK8 (mitogen-activated protein kinase 8): ExTRI2 (9 up, 0 down); PMID 16263791, 25946330, 25902337, 15240695, 17095576, 9462509, 29901140, 14699155 and 4 more
- MAPT (microtubule associated protein tau): ExTRI2 (2 up, 0 down); PMID 28877763, 20110615, 31324720
- MCL1: ExTRI2 (5 up, 2 down); PMID 19581935, 27095788, 19092849, 28036404, 29740433
- MEIS1: ExTRI2; PMID 32820015, 28399410
- MERTK: ExTRI2; PMID 36678402
- MMP1: ExTRI2 (3 up, 1 down); PMID 21410673, 27356299, 28173838, 25523612
- MPO: ExTRI2; PMID 37941642, 28949404
- MS4A1: ExTRI2; PMID 29721381
- MTOR: ExTRI2 (6 up, 0 down); PMID 16912221, 30742098, 29137391, 23535559
- MUC5AC: ExTRI2 (5 up, 0 down); PMID 26980390
- MYC: ExTRI2 (2 up, 0 down); PMID 24525236, 28336564
- MYLK: ExTRI2; PMID 24722483
- NANOG: ExTRI2 (3 up, 0 down); PMID 31228531
- NCK1: ExTRI2; PMID 10700474
- NFATC1: ExTRI2 (2 up, 0 down); PMID 24821724, 25452564
- NFE2L2: ExTRI2; PMID 30203714
- NLRP3: ExTRI2 (10 up, 0 down); PMID 30158835, 30942391, 2759387, 31836541, 34079326, 29202301, 25225402, 21876553
- NOS2: ExTRI2 (9 up, 0 down); PMID 20951127, 17070777, 23726836, 28949404, 28017324, 31926564, 22537838
- NRAS: ExTRI2; PMID 31906952
- OAS2: ExTRI2 (2 up, 0 down); PMID 24013589, 36678402
- OAS3: ExTRI2; PMID 36678402
- OLR1: ExTRI2; PMID 25556238
- PAK1: ExTRI2 (2 up, 0 down); PMID 11907067, 11157752
- PARP1: ExTRI2; PMID 32093123
- PAWR: ExTRI2; PMID 29695515
- PDCD1: ExTRI2; PMID 33643306
- PDE3A: ExTRI2; PMID 31289200
- PDGFA: ExTRI2; PMID 37756381
- PDGFB: ExTRI2; PMID 37756381
- PF4: ExTRI2; PMID 25223809
- PIP5K1C: ExTRI2; PMID 19153220
- PLCG1: ExTRI2 (10 up, 0 down); PMID 32268657, 19124738, 7744830, 30707930, 8657103, 31526816, 29777684, 19096031 and 3 more
- PLCG2: ExTRI2 (16 up, 1 down); PMID 37910189, 11226282, 9464522, 28779561, 19422460, 19124738, 18566394, 22025527 and 18 more
- PLSCR1: ExTRI2 (2 up, 0 down); PMID 25289695
- PPARG: ExTRI2; PMID 28786489
- PRDM1 (PR/SET domain 1): ExTRI2 (3 up, 1 down); PMID 27181361, 35185556, 23955076, 24376268
- PRKCA: ExTRI2; PMID 21782794
- PRRT2: ExTRI2; PMID 20729208
- PTGS2: ExTRI2 (4 up, 0 down); PMID 23424645, 28326700, 22613973
- PTK2B: ExTRI2 (5 up, 0 down); PMID 9405454, 9920656, 22547696, 10356979, 20400701, 27796369
- PTPA: ExTRI2; PMID 24013589
- PTX3: ExTRI2; PMID 27889356
- RAC1: ExTRI2 (4 up, 0 down); PMID 23437269, 34252536, 11907067, 11157752, 21388954
- RAC2: ExTRI2; PMID 16263791, 19123268
- REG1B: ExTRI2; PMID 30709742
- RELB: ExTRI2; PMID 19122653
- RHOA: ExTRI2 (2 up, 0 down); PMID 17095576, 15707999
- RPS6KB1 (ribosomal protein S6 kinase B1): ExTRI2; PMID 10092671, 28089901
- S100A12: ExTRI2; PMID 27356299
- S100A8: ExTRI2 (3 up, 0 down); PMID 27356299, 22854286, 28173838
- SELP: ExTRI2; PMID 25527699
- SLC2A1: ExTRI2 (2 up, 0 down); PMID 32090646, 18075837
- SMAD4: ExTRI2; PMID 30742098
- SRC: ExTRI2; PMID 26007235, 25127755, 19797620
- STAT1: ExTRI2 (6 up, 0 down); PMID 33472080, 15467722, 35293768
- STAT3 (signal transducer and activator of transcription 3): ExTRI2 (4 up, 0 down); PMID 20133729, 20654581, 23509157
- STAT5A: ExTRI2 (5 up, 0 down); PMID 14749700, 25148222, 28131718, 23509157, 36735294, 26026397
- TEC: ExTRI2; PMID 25474208
- TGFB1: ExTRI2 (10 up, 0 down); PMID 22659134, 35900049, 27129263, 23035012, 29286114
- TIMP1: ExTRI2; PMID 23424645
- TLR9: ExTRI2 (2 up, 0 down); PMID 22374444, 22541243
- TNF: ExTRI2 (23 up, 1 down); PMID 26032420, 36678402, 10852954, 28949404, 9604011, 37429063, 10657625, 22028332 and 16 more
- TNFSF10 (TNF superfamily member 10): ExTRI2 (2 up, 0 down); PMID 28614370
- TNFSF13B: ExTRI2; PMID 20089415
- TNFSF15: ExTRI2; PMID 27492902
- TNFSF4 (TNF superfamily member 4): ExTRI2; PMID 27492902
- TRAF6: ExTRI2 (3 up, 0 down); PMID 25432781, 22541243
- TSLP: ExTRI2; PMID 26573878
- UCP1: ExTRI2; PMID 29235464
- VAV1 (vav guanine nucleotide exchange factor 1): ExTRI2; PMID 10700474, 36329800, 11940607, 21606197, 12077230
- VAV2 (vav guanine nucleotide exchange factor 2): ExTRI2; PMID 11262396
- VCAM1: ExTRI2 (2 up, 0 down); PMID 23313051
- VEGFA: ExTRI2 (5 up, 0 down); PMID 22031919, 24334707, 21926965, 36306144, 16474166, 29286114
- VEGFC: ExTRI2 (2 up, 0 down); PMID 23424645, 22336204
- VWF (von Willebrand factor): ExTRI2; PMID 24270421
- XBP1: ExTRI2; PMID 26725861

Repressed targets (55):
- BGLAP (bone gamma-carboxyglutamate protein): ExTRI2; PMID 28786489
- CASP9 (caspase 9): ExTRI2; PMID 15032688
- CBL (Cbl proto-oncogene): ExTRI2 (1 up, 1 down); PMID 10605028, 15556646, 19236749
- CBLB (Cbl proto-oncogene B): ExTRI2; PMID 20400514, 10022120, 19236749
- CCND1 (cyclin D1): ExTRI2 (1 up, 4 down); PMID 16288017, 17418011, 19996316
- CD2 (CD2 molecule): ExTRI2; PMID 36881874
- CD44 (CD44 molecule (IN blood group)): ExTRI2 (1 up, 1 down); PMID 24013589, 19829710
- CDKN1A (cyclin dependent kinase inhibitor 1A): ExTRI2 (1 up, 1 down); PMID 26404525, 19293188
- CDKN2A (cyclin dependent kinase inhibitor 2A): ExTRI2; PMID 30742098
- CFL1 (cofilin 1): ExTRI2 (0 up, 2 down); PMID 28827787, 22776089, 29643476
- CFTR (CF transmembrane conductance regulator): ExTRI2; PMID 21807898
- CREB1 (cAMP responsive element binding protein 1): ExTRI2; PMID 23447535
- CXCL2 (C-X-C motif chemokine ligand 2): ExTRI2 (1 up, 1 down); PMID 15880583, 18200499
- CXCR4 (C-X-C motif chemokine receptor 4): ExTRI2 (0 up, 2 down); PMID 31471373
- DDAH2 (DDAH family member 2, ADMA-independent): ExTRI2; PMID 24334707
- DLX5 (distal-less homeobox 5): ExTRI2; PMID 28786489
- FAS (Fas cell surface death receptor): ExTRI2 (2 up, 1 down); PMID 26255694, 14734724
- FOSL1 (FOS like 1, AP-1 transcription factor subunit): ExTRI2 (0 up, 7 down); PMID 16288017, 29292261, 17418011, 37183231
- FOXO1 (forkhead box O1): ExTRI2 (1 up, 1 down); PMID 26585955
- GSK3B (glycogen synthase kinase 3 beta): ExTRI2; PMID 26708990
- HOXA9 (homeobox A9): ExTRI2; PMID 32820015
- HRK (harakiri, BCL2 interacting protein): ExTRI2 (0 up, 2 down); PMID 26585955, 23764004, 30872780
- ID1 (inhibitor of DNA binding 1): ExTRI2 (0 up, 3 down); PMID 17418011
- IFNA1 (interferon alpha 1): ExTRI2; PMID 27258042
- IL23A (interleukin 23 subunit alpha): ExTRI2 (1 up, 1 down); PMID 30593001, 29860435
- ITGA6 (integrin subunit alpha 6): ExTRI2; PMID 19829710
- L1CAM (L1 cell adhesion molecule): ExTRI2 (0 up, 2 down); PMID 19893036
- LYN (LYN proto-oncogene, Src family tyrosine kinase): ExTRI2; PMID 25965880
- MAP2K7 (mitogen-activated protein kinase kinase 7): ExTRI2 (1 up, 1 down); PMID 27356299, 23535559
- MAP3K7 (mitogen-activated protein kinase kinase kinase 7): ExTRI2; PMID 23962979
- MMP14 (matrix metallopeptidase 14): ExTRI2; PMID 19829710
- MYBL2 (MYB proto-oncogene like 2): ExTRI2 (0 up, 3 down); PMID 17418011
- MYD88 (MYD88 innate immune signal transduction adaptor): ExTRI2 (0 up, 2 down); PMID 23261364
- NRIP1 (nuclear receptor interacting protein 1): ExTRI2; PMID 29233969
- PARPBP (PARP1 binding protein): ExTRI2; PMID 35181635
- PIK3CD (phosphatidylinositol-4,5-bisphosphate 3-kinase catalytic subunit delta): ExTRI2; PMID 18445684, 20959460, 27194783
- PIK3R1 (phosphoinositide-3-kinase regulatory subunit 1): ExTRI2 (1 up, 2 down); PMID 12393431, 23398911, 9852111, 12477728
- PLAU (plasminogen activator, urokinase): ExTRI2 (0 up, 3 down); PMID 12477728, 16474166
- PLK1 (polo like kinase 1): ExTRI2; PMID 19912216
- PRKAA2 (protein kinase AMP-activated catalytic subunit alpha 2): ExTRI2; PMID 26373430
- PTGS1 (prostaglandin-endoperoxide synthase 1): ExTRI2; PMID 29601906
- RORC (RAR related orphan receptor C): ExTRI2; PMID 29202301
- RPTOR (regulatory associated protein of MTOR complex 1): ExTRI2 (1 up, 1 down); PMID 37330581
- RUNX2 (RUNX family transcription factor 2): ExTRI2 (0 up, 3 down); PMID 21782794, 28786489
- SLC12A1 (solute carrier family 12 member 1): ExTRI2 (1 up, 1 down); PMID 31145900
- SLC25A53 (solute carrier family 25 member 53): ExTRI2; PMID 38182899
- SNAI2 (snail family transcriptional repressor 2): ExTRI2; PMID 30251328
- SOCS1 (suppressor of cytokine signaling 1): ExTRI2 (1 up, 2 down); PMID 19617348, 22547696, 36214175
- SP7 (Sp7 transcription factor): ExTRI2; PMID 21782794
- SPI1 (Spi-1 proto-oncogene): ExTRI2; PMID 25631773, 34003998
- TBK1 (TANK binding kinase 1): ExTRI2; PMID 35293768
- TCF3 (transcription factor 3): ExTRI2; PMID 25631773
- TLR4 (toll like receptor 4): ExTRI2 (1 up, 2 down); PMID 23261364, 26335962
- TP53 (tumor protein p53): ExTRI2 (1 up, 2 down); PMID 29249894, 26404525, 30742098
- XIAP (X-linked inhibitor of apoptosis): ExTRI2 (2 up, 1 down); PMID 21908615

Targets with no sign in the literature, given a positive sign by the database's default rules (48):
- NOS3 (nitric oxide synthase 3): ExTRI2; PMID 17095576
- EZR (ezrin): ExTRI2; PMID 28306714
- GRB2 (growth factor receptor bound protein 2): ExTRI2; PMID 10700474
- NFKBIA (NFKB inhibitor alpha): ExTRI2; PMID 17804627, 28949404
- ABL1 (ABL proto-oncogene 1, non-receptor tyrosine kinase): ExTRI2; PMID 34411785, 35129602
- SRF (serum response factor): ExTRI2; PMID 12912915
- CTNNB1 (catenin beta 1): ExTRI2; PMID 29231998
- FCGR1A (Fc gamma receptor Ia): ExTRI2; PMID 11441091
- MCAM (melanoma cell adhesion molecule): ExTRI2; PMID 16474166
- VAV3 (vav guanine nucleotide exchange factor 3): ExTRI2; PMID 11940607
- CD79A (CD79a molecule): ExTRI2; PMID 30465710, 11859098
- ZAP70 (zeta chain of T cell receptor associated protein kinase 70): ExTRI2; PMID 16266901, 7737297
- IRF8 (interferon regulatory factor 8): ExTRI2; PMID 34003998
- SYT1 (synaptotagmin 1): ExTRI2; PMID 28949404
- PRKCD (protein kinase C delta): ExTRI2; PMID 19581935
- IL22 (interleukin 22): ExTRI2; PMID 30709742
- TUBA1B (tubulin alpha 1b): ExTRI2; PMID 8617742, 19124456
- USP25 (ubiquitin specific peptidase 25): ExTRI2; PMID 19909739
- HGS (hepatocyte growth factor-regulated tyrosine kinase substrate): ExTRI2; PMID 22706924
- SNCA (synuclein alpha): ExTRI2; PMID 11744621
- MMP9 (matrix metallopeptidase 9): ExTRI2; PMID 21926965, 16474166
- S1PR1 (sphingosine-1-phosphate receptor 1): ExTRI2; PMID 25127862
- CLU (clusterin): ExTRI2; PMID 32926927
- WASF2 (WASP family member 2): ExTRI2; PMID 21388954
- BCAR1 (BCAR1 scaffold protein, Cas family member): ExTRI2; PMID 21047529
- MIR655 (microRNA 655): ExTRI2; PMID 35876037
- DBNL (drebrin like): ExTRI2; PMID 9891087, 19638624
- IGKV4-1 (immunoglobulin kappa variable 4-1): ExTRI2; PMID 11719224
- WAS (WASP actin nucleation promoting factor): ExTRI2; PMID 21388954
- BCL2L11 (BCL2 like 11): ExTRI2; PMID 26450454
- BST2 (bone marrow stromal cell antigen 2): ExTRI2; PMID 25211072
- MAP4 (microtubule associated protein 4): ExTRI2; PMID 30737623
- SQSTM1 (sequestosome 1): ExTRI2; PMID 26007235
- MAP1B (microtubule associated protein 1B): ExTRI2; PMID 24914616
- SH3BP2 (SH3 domain binding protein 2): ExTRI2; PMID 18336269, 23961675, 35129602, 17306257, 24406398
- RHBG (Rh family B glycoprotein): ExTRI2; PMID 18635543
- PECAM1 (platelet and endothelial cell adhesion molecule 1): ExTRI2; PMID 9624175
- SHC1 (SHC adaptor protein 1): ExTRI2; PMID 9710204
- PXN (paxillin): ExTRI2; PMID 9590268
- CERK (ceramide kinase): ExTRI2; PMID 21255156
- IL2RB (interleukin 2 receptor subunit beta): ExTRI2; PMID 12393431
- PRDX2 (peroxiredoxin 2): ExTRI2; PMID 33535382
- CXADR (CXADR cell adhesion molecule): ExTRI2; PMID 31083261
- IRS1 (insulin receptor substrate 1): ExTRI2; PMID 17095576
- SWAP70 (switching B cell complex subunit SWAP70): ExTRI2; PMID 21123826
- ARHGDIB (Rho GDP dissociation inhibitor beta): ExTRI2; PMID 24055812, 31075185
- PIK3R2 (phosphoinositide-3-kinase regulatory subunit 2): ExTRI2; PMID 27096863
- TAMALIN (trafficking regulator and scaffold protein tamalin): ExTRI2; PMID 15173175
